(R)-pantothenate biosynthesis in Listeria monocytogenes serovar 1/2a (strain ATCC BAA-679 / EGD-e)

Class: Cofactor biosynthesis

Sub-pathway: (R)-pantoate from 3-methyl-2-oxobutanoate
Step 1 of 2: 3-methyl-2-oxobutanoate hydroxymethyltransferase, gene panB (lmo1902), UniProt Q8Y601, EC 2.1.2.11
  (6R)-5,10-methylene-5,6,7,8-tetrahydrofolate + 3-methyl-2-oxobutanoate + H2O = 2-dehydropantoate + (6S)-5,6,7,8-tetrahydrofolate [RHEA:11824]
  Cofactors: Mg(2+)
  Location: Cytoplasm
  Evidence for the pathway: by sequence model
Step 2 of 2: 2-dehydropantoate 2-reductase, gene lmo2046, UniProt Q8Y5L2, EC 1.1.1.169
  (R)-pantoate + NADP(+) = 2-dehydropantoate + NADPH + H(+) [RHEA:16233]
  Location: Cytoplasm
  Evidence for the pathway: by similarity

Sub-pathway: beta-alanine from L-aspartate
Step 1 of 1: Aspartate 1-decarboxylase, gene panD (lmo1900), UniProt Q8Y603, EC 4.1.1.11
  L-aspartate + H(+) = beta-alanine + CO2 [RHEA:19497]
  Cofactors: pyruvate
  Location: Cytoplasm
  Function: Catalyzes the pyruvoyl-dependent decarboxylation of aspartate to produce beta-alanine.
  Evidence for the pathway: by sequence model

Sub-pathway: (R)-pantothenate from (R)-pantoate and beta-alanine
Step 1 of 1: Pantothenate synthetase, gene panC (lmo1901), UniProt Q8Y602, EC 6.3.2.1
  (R)-pantoate + beta-alanine + ATP = (R)-pantothenate + AMP + diphosphate + H(+) [RHEA:10912]
  Location: Cytoplasm
  Function: Catalyzes the condensation of pantoate with beta-alanine in an ATP-dependent reaction via a pantoyl-adenylate intermediate.
  Evidence for the pathway: by sequence model
